Curated chemical-gene interactions, Comparative Toxicogenomics Database
Organism: Mesocricetus auratus

Effects on cell and tissue processes:
- [lipopolysaccharide, E coli O55-B5 affects thyroid hormone generation] which results in decreased abundance of the compound, in Serum (PMID 35878799)
- Melatonin inhibits the reaction [[lipopolysaccharide, E coli O55-B5 affects thyroid hormone generation] which results in decreased abundance of the compound], in Serum (PMID 35878799)

Compound: Triiodothyronine (MeSH D014284)
